Type: protein
Organism: Homo sapiens

Targets:
- [this protein] destabilizes HLA-DRA by polyubiquitination at Lys244. PMID 19117940
- [this protein] destabilizes HLA-DRB3 by polyubiquitination at Lys254. PMID 19117940
- [this protein] destabilizes HLA-DRB4 by polyubiquitination at Lys254. PMID 19117940
- [this protein] destabilizes CD86 by ubiquitination. PMID 21849678
- [this protein] destabilizes INSR by ubiquitination. PMID 27577745

Regulator: MARCHF1
Identifier: Q8TCQ1
Protein name: E3 ubiquitin-protein ligase MARCHF1